# Plcg1 (phospholipase C, gamma 1)

Organism: Rattus norvegicus
Source: PhosphoSitePlus regulatory sites

Modified sites with a known effect (4):
- Y509 phosphorylation: NHEWYPHyFVLTSSK | function: enzymatic activity, inhibited; phosphorylation | note: Y509A/F510A mutant PLCG1 has enhanced phosphorylation of Y783, but no longer requires Y783 phosphorylation for enzymatic activation | PMID 20164676
- Y771 phosphorylation: IGTAEPDyGALYEGR | function: enzymatic activity, induced | note: Y1253F inhibited full activation. ; Y771F mutation completely blocked activation, while Y774F enhanced activation | PMID 1708307
- Y783 phosphorylation: EGRNPGFyVEANPMP | function: intracellular localization; enzymatic activity, induced | PMID 1708307; 17113383; 19179337; 20164676
- Y1253 phosphorylation: EGSFEARyQQPFEDF | function: enzymatic activity, induced | note: Y1253F inhibited full activation. ; Y771F mutation completely blocked activation, while Y774F enhanced activation | PMID 1708307

Protein type: Carbohydrate Metabolism - inositol phosphate; EC 3.1.4.11; Motility/polarity/chemotaxis; Phospholipase
UniProt: P10686
